Chemical modulators of sphingosine-1-phosphate receptors as barrier-oriented therapeutic molecules
Chemical modulators of sphingosine-1-phosphate receptors as barrier-oriented therapeutic molecules. David Marsolais, et al. Nat Rev Drug Discov. ;8(4):297-307. PMC4455967, F1

Degradation of ceramide to sphingosine by ceramidase and subsequent phosphorylation by sphingosine kinase 1 or sphingosine kinase 2 produces S1P. S1P can be reversibly degraded to sphingosine by S1P phosphatase and lipid phosphate phosphatases or irreversibly degraded by S1P lyase to 2-trans hexadecenal and phosphoethanolamine,. Notably, FTY720 and some of its analogues are preferentially phosphorylated by sphingosine kinase 2 (REF. ) and were shown to be degraded by lipid phosphate phosphatase 3 in vitro.
